a 5'-end (N(7)-methyl 5'-triphosphoguanosine)-ribonucleoside in snRNA + S-adenosyl-L-methionine = a 5'-end (N(2),N(7)-dimethyl 5'-triphosphoguanosine)-ribonucleoside in snRNA + S-adenosyl-L-homocysteine + H(+)
Rhea reaction RHEA:78471

Left side:
- a 5'-end (N(7)-methyl 5'-triphosphoguanosine)-ribonucleoside in snRNA: GENERIC:19085; reactive part a 5'-(N(7)-methyl 5'-triphosphoguanosine)-ribonucleoside residue (CHEBI:156461)
- S-adenosyl-L-methionine [S-adenosyl-L-methionine zwitterion]: CHEBI:59789; formula C15H23N6O5S, charge 1; SMILES C[S+](CC[C@H]([NH3+])C(=O)[O-])C[C@H]1O[C@@H](n2cnc3c(N)ncnc32)[C@H](O)[C@@H]1O
Right side:
- a 5'-end (N(2),N(7)-dimethyl 5'-triphosphoguanosine)-ribonucleoside in snRNA: GENERIC:19087; reactive part a 5'-(N(2),N(7)-dimethyl 5'-triphosphoguanosine)-ribonucleoside residue (CHEBI:172880)
- S-adenosyl-L-homocysteine [S-adenosyl-L-homocysteine zwitterion]: CHEBI:57856; formula C14H20N6O5S, charge 0; SMILES Nc1ncnc2c1ncn2[C@@H]1O[C@H](CSCC[C@H]([NH3+])C(=O)[O-])[C@@H](O)[C@H]1O
- H(+) [hydron]: CHEBI:15378; formula H, charge 1; SMILES [H+]
Reaction SMILES (left to right): *O[C@H]1[C@@H](O)[C@H](*)O[C@@H]1COP(=O)([O-])OP(=O)([O-])OP(=O)([O-])OC[C@H]1O[C@@H](N2C=[N+](C)C3=C2N=C(N)NC3=O)[C@H](O)[C@@H]1O.C[S+](CC[C@H]([NH3+])C(=O)[O-])C[C@H]1O[C@@H](N2C=NC3=C2N=CN=C3N)[C@H](O)[C@@H]1O>>*O[C@H]1[C@@H](O)[C@H](*)O[C@@H]1COP(=O)([O-])OP(=O)([O-])OP(=O)([O-])OC[C@H]1O[C@@H](N2C=[N+](C)C3=C2N=C(NC)NC3=O)[C@H](O)[C@@H]1O.NC1=NC=NC2=C1N=CN2[C@@H]1O[C@H](CSCC[C@H]([NH3+])C(=O)[O-])[C@@H](O)[C@H]1O.[H+]
Status: approved, chemically balanced.
Gene Ontology function: GO:0071164 RNA cap trimethylguanosine synthase activity

Enzymes curated in Swiss-Prot (5 proteins, 5 organisms):
- Homo sapiens (Human): TGS1, Trimethylguanosine synthase (Q96RS0; physiological direction left-to-right; experimental; PMID:18775984)
- Saccharomyces cerevisiae (strain ATCC 204508 / S288c) (Baker's yeast): TGS1, Trimethylguanosine synthase (Q12052; physiological direction left-to-right; experimental; PMID:18775984)
- Schizosaccharomyces pombe (strain 972 / ATCC 24843) (Fission yeast): tgs1, Trimethylguanosine synthase (Q09814; physiological direction left-to-right; experimental; PMID:15590684)
- Mus musculus (Mouse): Tgs1, Trimethylguanosine synthase (Q923W1; physiological direction left-to-right; by similarity)
- Rattus norvegicus (Rat): Tgs1, Trimethylguanosine synthase (P85107; physiological direction left-to-right; by similarity)

Literature: PMID:15590684, PMID:18775984
